a cis-delta21-39-hydroxy-40-methyl-C59:1-[acp] (cpd28387) in ModelSEED biochemistry

formula C73H140N3O10PR2S, charge 0; SMILES *[NH2+][C@@H](COP(=O)([O-])OCC(C)(C)[C@@H](O)C(=O)NCCC(=O)NCCSC(=O)CCCCCCCCCCCCCCCCCCC/C=C\CCCCCCCCCCCCCCCCC(O)C(C)CCCCCCCCCCCCCCCCCC)C(*)=O

Synonyms: cis-D21-39-OH-40-Me-C59-1-ACPs

MetaCyc cis-D21-39-OH-40-Me-C59-1-ACPs

Formed in:
- a cis,cis-delta21,39-C58:2-[acp] <=> a cis-delta21-39-hydroxy-40-methyl-C59:1-[acp] (rxn26633, EC 2.1.1.-)
- H2O + S-Adenosyl-L-methionine + a cis,cis-delta21,39-C58:2-[acp] <=> S-Adenosyl-homocysteine + H+ + a cis-delta21-39-hydroxy-40-methyl-C59:1-[acp] (rxn42661)
Consumed in:
- a cis-delta21-39-hydroxy-40-methyl-C59:1-[acp] <=> a cis-keto-C60-meroacyl-[acp] (rxn26636, EC 2.1.1.-)
- a cis-delta21-39-hydroxy-40-methyl-C59:1-[acp] <=> a trans-delta20-39-hydroxy-40-methyl-C60:1-[acp] (rxn26637, EC 2.1.1.-)
- Acceptor + a cis-delta21-39-hydroxy-40-methyl-C59:1-[acp] <=> Donor-H2 + a cis-delta21-39-oxo-40-methyl-C59:1-[acp] (rxn40661)
- S-Adenosyl-L-methionine + a cis-delta21-39-hydroxy-40-methyl-C59:1-[acp] <=> S-Adenosyl-homocysteine + H+ + a trans-delta20-39-hydroxy-40-methyl-C60:1-[acp] (rxn45540)